Formates
Rattus norvegicus, Comparative Toxicogenomics Database, MeSH D005561

Effects on cell and tissue processes:
- [Lidocaine affects carboxylic acid metabolic process] which results in increased abundance of Formates, in Schwann Cells, Cell Line, Transformed (PMID 39580065)
